T-box(Ser) regulon
Streptococcus pneumoniae TIGR4, RegPrecise 3

Biological process: Amino acid metabolism
Effector: Ser-tRNA
Regulator family: RF00230
Regulog: T-box(Ser) - Streptococcaceae
Regulator type: RNA regulatory element
Size: 1 genes in 1 operons
Method: comparative genomics reconstruction; positions are relative to the first gene's start codon

Regulated operons:
- serS. Element: AGTATAATCATAGCA... at -205 (score 59.4). Genes: serS (SP_0411): Seryl-tRNA synthetase (EC 6.1.1.11).
